Enzyme: precorrin-3B C17-methyltransferase
EC 2.1.1.131
Class: Transferases > Transferring one-carbon groups > Methyltransferases
Systematic name: S-adenosyl-L-methionine:precorrin-3B C17-methyltransferase
Also called: precorrin-3 methyltransferase; CobJ

[Reaction]
- S-adenosyl-L-methionine + precorrin-3B = S-adenosyl-L-homocysteine + precorrin-4

[Reactions in KEGG]
- Cobalt-precorrin 3 + S-Adenosyl-L-methionine <=> Cobalt-precorrin 4 + S-Adenosyl-L-homocysteine (R05809)
- S-Adenosyl-L-methionine + Precorrin 3B <=> S-Adenosyl-L-homocysteine + Precorrin 4 (R05180)

[Substrates]
- S-adenosyl-L-methionine; precorrin 3B

[Products]
- S-adenosyl-L-homocysteine; precorrin 4

[Pathways]
- Porphyrin metabolism (map00860)
- Metabolic pathways (map01100)

[Comment]
- The enzyme, which participates in the aerobic (late cobalt insertion) pathway of adenosylcobalamin biosynthesis, catalyses a crucial reaction where the tetrapyrrole ring contracts as a result of methylation of C-17. See EC 2.1.1.272, cobalt-factor III methyltransferase, for the corresponding enzyme that participates in the anaerobic cobalamin biosynthesis pathway.

[Orthologs]
- cobalt-precorrin 5A hydrolase / cobalt-factor III methyltransferase / precorrin-3B C17-methyltransferase (cbiGH-cobJ, K13541)
- precorrin-2 C20-methyltransferase / precorrin-3B C17-methyltransferase (cobIJ, K13540)
- precorrin-3B C17-methyltransferase / cobalt-factor III methyltransferase (cobJ, cbiH, K05934)

[History]
- EC 2.1.1.131 created 1999

[References]
- Scott AI et al. Biosynthesis of vitamin B12. Discovery of the enzymes for oxidative ring contraction and insertion of the fourth methyl group. FEBS Lett 331:105-8 (1993) PMID:8405386
- Debussche L et al. Biosynthesis of the corrin macrocycle of coenzyme B12 in Pseudomonas denitrificans. J Bacteriol 175:7430-40 (1993) PMID:8226690
